Lipopolysaccharide Biosynthesis / Recycling in Escherichia coli ED1a
Subsystem of iECED1_1282, a genome-scale metabolic model of Escherichia coli ED1a. It holds 56 reactions and 43 genes.

- ATP [cytosol] + Core oligosaccharide lipid A [cytosol] + H2O [cytosol] → ADP [cytosol] + Core oligosaccharide lipid A [periplasm] + H+ [cytosol] + Phosphate [cytosol]. Core oligosaccharide lipid A transport via ABC system (periplasm), encoded by msbA [ECED1_0941].
- Core oligosaccharide lipid A + Undecaprenyl diphosphate → Core oligosaccharide lipid A diphosphate + Undecaprenyl phosphate in the periplasm. Lipid A core kinase (periplasm), encoded by yeiU [ECED1_2624].
- ATP [cytosol] + Core oligosaccharide lipid A diphosphate [periplasm] + H2O [cytosol] → ADP [cytosol] + Core oligosaccharide lipid A diphosphate [extracellular space] + H+ [cytosol] + Phosphate [cytosol]. Core oligosaccharide lipid A diphosphate transport via ABC system (periplasm to extracellular), encoded by lptA [ECED1_3858] and lptB [ECED1_3859] and yrbK [ECED1_3857] and yjgP [ECED1_5114] and yjgQ [ECED1_5115].
- Undecaprenyl phosphate [periplasm] → Undecaprenyl phosphate [cytosol]. Undecaprenyl phosphate transport (cytoplasm to periplasm), no gene assigned.
- Undecaprenyl phosphate + Uridine 5''-diphospho-{beta}-4-deoxy-4-formamido-L-arabinose → Undecaprenyl phosphate-4-amino-4-formyl-L-arabinose + UDP in the cytosol. Undecaprenyl phosphate-L-Ara4FN transferase, encoded by yfbF [ECED1_2720].
- H2O + Undecaprenyl phosphate-4-amino-4-formyl-L-arabinose → Formate + Undecaprenyl phosphate-4-amino-4-deoxy-L-arabinose in the cytosol. Undecaprenyl phosphate-L-Ara4FN formylase, encoded by yfbH [ECED1_2722].
- Undecaprenyl phosphate-4-amino-4-deoxy-L-arabinose [cytosol] → Undecaprenyl phosphate-4-amino-4-deoxy-L-arabinose [periplasm]. Transport (cytoplasm to periplasm), encoded by yfbW [ECED1_2725] and yfbJ [ECED1_2726].
- Core oligosaccharide lipid A + Undecaprenyl phosphate-4-amino-4-deoxy-L-arabinose → 4-Amino-4-deoxy-L-arabinose modified core oligosaccharide lipid A + Undecaprenyl phosphate in the periplasm. 4-amino-4-deoxy-L-arabinotransferase (LPS lipid A modification, periplasmic face of membrane)), encoded by arnT [ECED1_2724].
- 4-Amino-4-deoxy-L-arabinose modified core oligosaccharide lipid A [periplasm] + ATP [cytosol] + H2O [cytosol] → 4-Amino-4-deoxy-L-arabinose modified core oligosaccharide lipid A [extracellular space] + ADP [cytosol] + H+ [cytosol] + Phosphate [cytosol]. Arabinose modified core oligosaccharide lipid A transport via ABC system (periplasm to extracellular), encoded by lptA [ECED1_3858] and lptB [ECED1_3859] and yrbK [ECED1_3857] and yjgP [ECED1_5114] and yjgQ [ECED1_5115].
- ATP [cytosol] + Core oligosaccharide lipid A [periplasm] + H2O [cytosol] → ADP [cytosol] + Core oligosaccharide lipid A [extracellular space] + H+ [cytosol] + Phosphate [cytosol]. Core oligosaccharide lipid A transport via ABC system (periplasm to extracellular), encoded by lptA [ECED1_3858] and lptB [ECED1_3859] and yrbK [ECED1_3857] and yjgP [ECED1_5114] and yjgQ [ECED1_5115].
- Core oligosaccharide lipid A + H+ + Hexadecanoate (n-C16:0) → H2O + Hepta-acylated core oligosaccharide lipid A (E. coli) in the extracellular space. Core oligosaccharide lipid A:hexadecanoate transferase (n-C16:0) (extracellular membrane), encoded by crcA [ECED1_0619].
- ATP [cytosol] + (enterobacterial common antigen)x4 core oligosaccharide lipid A [periplasm] + H2O [cytosol] → ADP [cytosol] + (enterobacterial common antigen)x4 core oligosaccharide lipid A [extracellular space] + H+ [cytosol] + Phosphate [cytosol]. Enterobacterial common antigen (x4) core oligosaccharide lipid A transport via ABC system (periplasm to extracellular), encoded by lptA [ECED1_3858] and lptB [ECED1_3859] and yrbK [ECED1_3857] and yjgP [ECED1_5114] and yjgQ [ECED1_5115].
- Undecaprenyl-diphospho N-acetylglucosamine-N-acetylmannosaminuronate-N-acetamido-4,6-dideoxy-D-galactose [cytosol] → Undecaprenyl-diphospho N-acetylglucosamine-N-acetylmannosaminuronate-N-acetamido-4,6-dideoxy-D-galactose [periplasm]. Enterobacterial common antigen transferase (flippase, cytoplasm to periplasm), encoded by wzxE [ECED1_4477].
- 2 Undecaprenyl-diphospho N-acetylglucosamine-N-acetylmannosaminuronate-N-acetamido-4,6-dideoxy-D-galactose → (enterobacterial common antigen)x2 undecaprenyl-diphosphate + H+ + Undecaprenyl diphosphate in the periplasm. Enterobacterial common antigen polymerase (periplasm), encoded by wzyE [ECED1_4479] and wzzE [ECED1_4470].
- (enterobacterial common antigen)x2 undecaprenyl-diphosphate + Undecaprenyl-diphospho N-acetylglucosamine-N-acetylmannosaminuronate-N-acetamido-4,6-dideoxy-D-galactose → (enterobacterial common antigen)x3 undecaprenyl-diphosphate + H+ + Undecaprenyl diphosphate in the periplasm. Enterobacterial common antigen polymerase (periplasm), encoded by wzyE [ECED1_4479] and wzzE [ECED1_4470].
- (enterobacterial common antigen)x3 undecaprenyl-diphosphate + Undecaprenyl-diphospho N-acetylglucosamine-N-acetylmannosaminuronate-N-acetamido-4,6-dideoxy-D-galactose → (enterobacterial common antigen)x4 undecaprenyl-diphosphate + H+ + Undecaprenyl diphosphate in the periplasm. Enterobacterial common antigen polymerase (periplasm), encoded by wzyE [ECED1_4479] and wzzE [ECED1_4470].
- Inner core oligosaccharide lipid A (E coli) + UDPglucose → Glucosyl-inner core oligosaccharide lipid A + H+ + UDP in the cytosol. Glucosyltransferase I (LPS core synthesis), encoded by waaG [ECED1_4314].
- D-Arabinose 5-phosphate + H2O + Phosphoenolpyruvate → 3-Deoxy-D-manno-octulosonate 8-phosphate + Phosphate in the cytosol. 3-deoxy -D-manno-octulosonic -acid 8-phosphate synthase (EC 2.5.1.55), encoded by kdsA [ECED1_1363].
- H2O + 3-Deoxy-D-manno-octulosonate 8-phosphate → 3-Deoxy-D-manno-2-octulosonate + Phosphate in the cytosol. 3-deoxy-manno-octulosonate-8-phosphatase (EC 3.1.3.45), encoded by kdsC [ECED1_3856].
- CTP + 3-Deoxy-D-manno-2-octulosonate → CMP-3-deoxy-D-manno-octulosonate + Diphosphate in the cytosol. 3-deoxy-manno-octulosonate cytidylyltransferase (EC 2.7.7.38), encoded by kdsB [ECED1_0948].
- CMP-3-deoxy-D-manno-octulosonate + 2,3,2'3'-Tetrakis(beta-hydroxymyristoyl)-D-glucosaminyl-1,6-beta-D-glucosamine 1,4'-bisphosphate → CMP + H+ + KDO-lipid IV(A) in the cytosol. 3-deoxy-D-manno-octulosonic acid transferase (EC 2.4.99.12), encoded by kdtA [ECED1_4316].
- CMP-3-deoxy-D-manno-octulosonate + KDO-lipid IV(A) → CMP + H+ + KDO(2)-lipid IV(A) in the cytosol. 3-deoxy-D-manno-octulosonic acid transferase (EC 2.4.99.13), encoded by kdtA [ECED1_4316].
- Dodecanoyl-ACP (n-C12:0ACP) + KDO(2)-lipid IV(A) → Acyl carrier protein + KDO(2)-lipid IV(A) with laurate in the cytosol. Endotoxin Synthesis (lauroyl transferase) (EC 2.3.1.241), encoded by lpxL [ECED1_1199].
- (R)-3-Hydroxytetradecanoyl-[acyl-carrier protein] + UDP-N-acetyl-D-glucosamine ⇌ Acyl carrier protein + UDP-3-O-(3-hydroxytetradecanoyl)-N-acetylglucosamine in the cytosol. UDP-N-acetylglucosamine acyltransferase (EC 2.3.1.129), encoded by acpP [ECED1_1237] and lpxA [ECED1_0187].
- H2O + UDP-3-O-(3-hydroxytetradecanoyl)-N-acetylglucosamine → Acetate + UDP-3-O-(3-hydroxytetradecanoyl)-D-glucosamine in the cytosol. UDP-3-O-acetylglucosamine deacetylase (EC 3.5.1.108), encoded by lpxC [ECED1_0097].
- (R)-3-Hydroxytetradecanoyl-[acyl-carrier protein] + UDP-3-O-(3-hydroxytetradecanoyl)-D-glucosamine → Acyl carrier protein + H+ + UDP-2,3-bis(3-hydroxytetradecanoyl)glucosamine in the cytosol. UDP-3-O-(3-hydroxymyristoyl)glucosamine acyltransferase (EC 2.3.1.191), encoded by lpxD [ECED1_0185].
- 2,3-Bis(3-hydroxytetradecanoyl)-beta-D-glucosaminyl 1-phosphate + UDP-2,3-bis(3-hydroxytetradecanoyl)glucosamine → H+ + Lipid A Disaccharide + UDP in the cytosol. Lipid A disaccaride synthase (EC 2.4.1.182), encoded by lpxB [ECED1_0188].
- ATP + Lipid A Disaccharide → ADP + H+ + 2,3,2'3'-Tetrakis(beta-hydroxymyristoyl)-D-glucosaminyl-1,6-beta-D-glucosamine 1,4'-bisphosphate in the cytosol. Tetraacyldisaccharide 4'kinase (EC 2.7.1.130), encoded by lpxK [ECED1_0942].
- H2O + UDP-2,3-bis(3-hydroxytetradecanoyl)glucosamine → 2 H+ + 2,3-Bis(3-hydroxytetradecanoyl)-beta-D-glucosaminyl 1-phosphate + UMP in the cytosol. UDP-sugar hydrolase (EC 3.6.1.54), encoded by lpxH [ECED1_0544].
- KDO(2)-lipid IV(A) with laurate + Myristoyl-ACP (n-C14:0ACP) → Acyl carrier protein + KDO(2)-lipid (A) in the cytosol. Endotoxin Synthesis (myristoyl transferase) (EC 2.3.1.243), encoded by lpxM [ECED1_2060].
- ADP-L-glycero-D-manno-heptose + KDO(2)-lipid (A) → ADP + H+ + Heptosyl-kdo2-lipidA in the cytosol. Heptosyltransferase I (LPS core synthesis) (EC 2.4), encoded by waaC [ECED1_4307].
- ADP-L-glycero-D-manno-heptose + Heptosyl-kdo2-lipidA → ADP + H+ + Heptosyl-heptosyl-kdo2-lipidA in the cytosol. Heptosyltransferase II (LPS core synthesis) (EC 2), encoded by waaF [ECED1_4306].
- ATP + Heptosyl-heptosyl-kdo2-lipidA → ADP + H+ + Phospho-heptosyl-heptosyl-kdo2-lipidA in the cytosol. LPS heptose kinase I (LPS core synthesis), encoded by waaP [ECED1_4313].
- ADP-L-glycero-D-manno-heptose + Phospho-heptosyl-heptosyl-kdo2-lipidA → ADP + H+ + Heptosyl-phospho-heptosyl-heptosyl-kdo2-lipidA in the cytosol. Heptosyltransferase III (LPS core synthesis), encoded by waaQ [ECED1_4315].
- ATP [cytosol] + H2O [cytosol] + KDO(2)-lipid (A) [cytosol] → ADP [cytosol] + H+ [cytosol] + KDO(2)-lipid (A) [periplasm] + Phosphate [cytosol]. Lipid A transport via ABC system (periplasm), encoded by msbA [ECED1_0941].
- ATP [cytosol] + H2O [cytosol] + KDO(2)-lipid (A) [periplasm] → ADP [cytosol] + H+ [cytosol] + KDO(2)-lipid (A) [extracellular space] + Phosphate [cytosol]. Lipid A transport via ABC system (periplasm to extracellular), encoded by lptA [ECED1_3858] and lptB [ECED1_3859] and yrbK [ECED1_3857] and yjgP [ECED1_5114] and yjgQ [ECED1_5115].
- H+ + Hexadecanoate (n-C16:0) + KDO(2)-lipid (A) → H2O + Hepta-acylated KDO(2)-lipid (A) in the extracellular space. Lipid A:hexadecanoate transferase (n-C16:0) (extracellular membrane), encoded by crcA [ECED1_0619].
- KDO(2)-lipid (A) + Phosphatidylethanolamine (dihexadec-9enoyl, n-C16:1) → 1,2-Diacyl-sn-glycerol (dihexadec-9-enoyl, n-C16:1) + Phosphoethanolamine KDO(2)-lipid (A) in the periplasm. Phosphoethanolamine transferase (c-C16:1), encoded by eptB [ECED1_4224].
- ATP [cytosol] + Phosphoethanolamine KDO(2)-lipid (A) [periplasm] + H2O [cytosol] → ADP [cytosol] + Phosphoethanolamine KDO(2)-lipid (A) [extracellular space] + H+ [cytosol] + Phosphate [cytosol]. Phosphoethanolamine lipid A transport via ABC system (periplasm to extracellular), encoded by lptA [ECED1_3858] and lptB [ECED1_3859] and yrbK [ECED1_3857] and yjgP [ECED1_5114] and yjgQ [ECED1_5115].
- KDO(2)-lipid (A) + Phosphatidylethanolamine (dioctadec-11-enoyl, n-C18:1) → 1,2-Diacyl-sn-glycerol (dioctadec-11-enoyl, n-C18:1) + Phosphoethanolamine KDO(2)-lipid (A) in the periplasm. Phosphoethanolamine transferase (c-C16:1), encoded by eptB [ECED1_4224].
- Cis-hexadec-9-enoyl-[acyl-carrier protein] (n-C16:1) + KDO(2)-lipid IV(A) → Acyl carrier protein + KDO(2)-lipid IV(A) with palmitoleoyl in the cytosol. Endotoxin Synthesis (palmitoleoyl ACP), encoded by ddg [ECED1_2825].
- KDO(2)-lipid IV(A) with palmitoleoyl + Myristoyl-ACP (n-C14:0ACP) → Acyl carrier protein + Cold adapted KDO(2)-lipid (A) in the cytosol. Endotoxin Synthesis (myristoyl transferase), encoded by lpxM [ECED1_2060].
- ATP [cytosol] + H2O [cytosol] + Cold adapted KDO(2)-lipid (A) [cytosol] → ADP [cytosol] + H+ [cytosol] + Cold adapted KDO(2)-lipid (A) [periplasm] + Phosphate [cytosol]. Lipid (cold) A transport via ABC system (periplasm), encoded by msbA [ECED1_0941].
- ATP [cytosol] + H2O [cytosol] + Cold adapted KDO(2)-lipid (A) [periplasm] → ADP [cytosol] + H+ [cytosol] + Cold adapted KDO(2)-lipid (A) [extracellular space] + Phosphate [cytosol]. Cold lipid A transport via ABC system (periplasm to extracellular), encoded by lptA [ECED1_3858] and lptB [ECED1_3859] and yrbK [ECED1_3857] and yjgP [ECED1_5114] and yjgQ [ECED1_5115].
- ATP [cytosol] + H2O [cytosol] + KDO(2)-lipid IV(A) [periplasm] → ADP [cytosol] + H+ [cytosol] + KDO(2)-lipid IV(A) [extracellular space] + Phosphate [cytosol]. KDO(2)-lipid IV A transport via ABC system (periplasm to extracellular), encoded by lptA [ECED1_3858] and lptB [ECED1_3859] and yrbK [ECED1_3857] and yjgP [ECED1_5114] and yjgQ [ECED1_5115].
- ATP [cytosol] + H2O [cytosol] + (O16 antigen)x4 core oligosaccharide lipid A [periplasm] → ADP [cytosol] + H+ [cytosol] + (O16 antigen)x4 core oligosaccharide lipid A [extracellular space] + Phosphate [cytosol]. O16 antigen (x4) core oligosaccharide lipid A transport via ABC system (periplasm to extracellular), encoded by lptA [ECED1_3858] and lptB [ECED1_3859] and yrbK [ECED1_3857] and yjgP [ECED1_5114] and yjgQ [ECED1_5115].
- Acetyl-CoA + Rhamanosyl-N-acetylglucosamyl-undecaprenyl diphosphate → O-acetyl-rhamanosyl-N-acetylglucosamyl-undecaprenyl diphosphate + CoA in the cytosol. Rhamanosyl-N-acetylglucosamyl-undecaprenyl diphosphate O-acetyltransferase (LPS O16 antigen biosynthesis), encoded by wbbJ.
- Galactofuranosyl-glucosyl-O-acetyl-rhamanosyl-N-acetylglucosamyl-undecaprenyl diphosphate + UDPglucose → H+ + O16 antigen undecaprenyl diphosphate + UDP in the cytosol. Glucosyltransferase II (LPS O16 antigen biosynthesis), no gene assigned.
- Sedoheptulose 7-phosphate → D-Glycero-D-manno-heptose 7-phosphate in the cytosol. Sedoheptulose 7-phosphate isomerase (EC 5.3.1.28), encoded by lpcA [ECED1_0256].
- ATP + D-Glycero-D-manno-heptose 7-phosphate → ADP + D-Glycero-D-manno-heptose 1,7-bisphosphate + H+ in the cytosol. D-glycero-D-manno-heptose 7-phosphate kinase, encoded by rfaE [ECED1_3720].
- D-Glycero-D-manno-heptose 1,7-bisphosphate + H2O → D-Glycero-D-manno-heptose 1-phosphate + Phosphate in the cytosol. D-glycero-D-manno-heptose 1,7-bisphosphate phosphatase, encoded by gmhB [ECED1_0207].
- ATP + D-Glycero-D-manno-heptose 1-phosphate + H+ → ADP-D-glycero-D-manno-heptose + Diphosphate in the cytosol. D-glycero-D-manno-hepose 1-phosphate adenyltransferase (EC 2.7.7.70), encoded by rfaE [ECED1_3720].
- ADP-D-glycero-D-manno-heptose → ADP-L-glycero-D-manno-heptose in the cytosol. ADP-D-glycero-D-manno-heptose epimerase (EC 5.1.3.20), encoded by waaD [ECED1_4305].
- NAD+ + UDP-D-glucuronate → CO2 + NADH + UDP-4-keto-pyranose in the cytosol. UDP-glucuronate C-4'' decarboxylase (EC 1.1.1.305), encoded by yfbG [ECED1_2721].
- L-Glutamate + UDP-4-keto-pyranose ⇌ 2-Oxoglutarate + Uridine 5''-diphospho-{beta}-4-deoxy-4-amino-L-arabinose in the cytosol. UDP-4''-ketopentose:UDP-4-amino-4-deoxy-L-arabinose aminotransferase (EC 2.6.1.87), encoded by yfbE [ECED1_2719].
- 10-Formyltetrahydrofolate + Uridine 5''-diphospho-{beta}-4-deoxy-4-amino-L-arabinose → H+ + 5,6,7,8-Tetrahydrofolate + Uridine 5''-diphospho-{beta}-4-deoxy-4-formamido-L-arabinose in the cytosol. UDP-L-Ara4N formyltransferase (EC 2.1.2.13), encoded by yfbG [ECED1_2721].

Genes: lptA, lptB, yrbK, yjgP, yjgQ, waaD, yeiU, msbA, wzyE, wzzE, wzxE, lpxL, lpxM, ddg, waaG, rfaE, gmhB, waaP, waaC, waaF, waaQ, kdsA, arnT, crcA, lpxB, kdsB, kdsC, kdtA, wbbJ, eptB, lpcA, lpxK, lpxD, acpP, lpxA, yfbG, yfbE, lpxC, yfbW, yfbJ, yfbH, yfbF, lpxH